MNXR129731: hydroxyacylglutathione hydrolase

Reaction: H(+) (MNXM1) + acetate (MNXM26) + glutathione (MNXM490899) = S-Acetylglutathione (MNXM740477) + H2O (WATER)
Mass and charge balanced.
EC numbers: 3.1.2.6 (hydroxyacylglutathione hydrolase)

The same reaction in each source database:
- SABIO-RK 10454: H2O + S-Acetylglutathione = Acetate + Reduced glutathione
